# Probable transport protein HsrA (hsrA, b3754, UniProt P31474)

Organism: Escherichia coli K-12 MG1655
General function: transmembrane transport

## Gene Ontology
Function: integral component of membrane; plasma membrane; transmembrane transport